Automatic matches of the figure's words to Homo sapiens gene names (unchecked): LRP6, LRP5, APC, CTNNB1, LEF1

Caption: A: “Wnt Off”. In the absence of Wnt ligands, a destruction complex composed of Axin-1 and its tumor suppressor partners Adenomtous Polyposis Coli (APC), Glycogen synthase kinase 3 beta (GSK3B) and Casein kinase 1 (CK1α) is formed. The destruction complex phosphorylates ß-catenin and targets it for proteasomal degradation regulating the cytoplasmic level of ß-catenin.B: “Wnt On”. Wnt ligands bind to the Frizzled/ Lrp5/6 (Low density lipoprotein receptor-related proteins 5 or 6) receptors leading to the phosphorylation of a negative regulator of the destruction complex, Dishevelled (Dvl). Dvl recruits Axin, inhibiting its interaction with other components of the destruction complex. ß-catenin is then free to accumulate in the cytoplasm and translocates to the nucleus, where it activates the trancscription of Wnt target genes after association with transcription factors of the TCF/Lef family and co-activators such as CBP (cyclic AMP response element-binding protein) and p300. Arrows indicate activation/induction, blunt ended lines indicate inhibition/blockade.
Paper: The Wnt Signaling Pathway in Cancer. Yann Duchartre, et al. Crit Rev Oncol Hematol. ;99:141-149. PMC5853106, Figure 1
Pathway figure: The Wnt Signaling Pathway in Cancer
